Possible Drosophila melanogaster genes, matched automatically to the figure's text: Sos, Rap1, Dsor1

Caption: Model showing the role of dPDZ-GEF in the MAPK pathway. Various extracellular signals instigate the MAPK-related signaling cascade. Three GEFs, i.e., Sos, dC3G, and the newly discovered dPDZ-GEF, are involved in this pathway. dPDZ-GEF is the first genetically revealed GEF that is specific for Rap1. The dPDZ-GEF/Rap1 component shares the effector signaling pathway with the Sos/Ras component, and there are likely other effectors yet to be found. In this complex network, dPDZ-GEF controls cell fate and survival as an upstream regulatory component.
Paper: Drosophila PDZ-GEF, a Guanine Nucleotide Exchange Factor for Rap1 GTPase, Reveals a Novel Upstream Regulatory Mechanism in the Mitogen-Activated Protein Kinase Signaling Pathway. Jun Hee Lee, et al. Mol Cell Biol. 2002 Nov;22(21):7658-7666. PMC135652, F8
Pathway figure: Model showing the role of dPDZ-GEF in the MAPK pathway
